Possible Homo sapiens genes, matched automatically to the figure's text: TLR3, TLR7, TNF, IL16

Caption: Activation of “RNA-sensing” TLRs on neurons and microglia triggers distinct effects. Signaling through TLR3 on neurons triggers rapid collapse of growth cones through a non-canonical signaling pathway, while the same ligand–receptor interaction elicits synthesis/release of type I interferons from activated microglia and monocyte-derived macrophages. TLR7/8 activation leads to neuron death and inhibition of axon outgrowth through undefined mechanisms; however, TLR7/8 activation of CNS macrophages triggers canonical TLR signaling pathways leading to NFκB activation and inflammatory cytokine production.
Paper: Pattern recognition receptors and central nervous system repair. Kristina A. Kigerl, et al. Exp Neurol. ;258:5-16. PMC4974939, F3
Pathway figure: Activation of “RNA-sensing” TLRs on neurons and microglia triggers distinct effects
